Sodium Iodide
Bos taurus, Comparative Toxicogenomics Database, MeSH D012974

Interactions in context:
- BRAF protein mutant form affects the reaction [TSHB protein affects the reaction [Vemurafenib affects the uptake of Sodium Iodide]] (PMID 26751190)
- BRAF protein mutant form affects the reaction [TSHB protein affects the reaction [[Vorinostat co-treated with Vemurafenib] affects the uptake of Sodium Iodide]] (PMID 26751190)
- TSHB protein affects the reaction [Vemurafenib affects the uptake of Sodium Iodide] (PMID 26751190)
- TSHB protein affects the reaction [Vorinostat affects the uptake of Sodium Iodide] (PMID 26751190)
- TSHB protein affects the reaction [[Vorinostat co-treated with Vemurafenib] affects the uptake of Sodium Iodide] (PMID 26751190)
